# conserved hypothetical protein (PA2682)

Organism: Pseudomonas aeruginosa PAO1
Location: Cytoplasmic
Specific function: hydrolase activity